# Zur regulon

Organism: Rhodococcus sp. RHA1
Source: RegPrecise 3
Regulator type: Transcription factor
Regulation mode: repressor
Size: 16 genes in 7 operons
Method: comparative genomics reconstruction; positions are relative to the first gene's start codon

Regulated operons:
Operon yciC3
  Site: TAATGAAAACAGTTATCATTT at -25 (score 5.8)
  yciC3 (RHA1_ro05533): Putative metal chaperone, involved in Zn homeostasis, GTPase of COG0523 family
Operon znuC4
  Site: TAACGATAATGATTGTCGTAA at -8 (score 5.1)
  znuC4 (RHA1_ro02545): Zinc ABC transporter, ATP-binding protein ZnuC
Operon znuA-znuC-znuB
  Site: CAACGGTAACGGTTTCCAATA at -55 (score 4.8)
  znuA (RHA1_ro04479): Zinc ABC transporter, periplasmic-binding protein ZnuA
  znuC (RHA1_ro04478): Zinc ABC transporter, ATP-binding protein ZnuC
  znuB (RHA1_ro04477): Zinc ABC transporter, inner membrane permease protein ZnuB
Operon RHA1_ro05618-rpmE2-rpmF2
  Sites: TGATGACAATCATTTTCGACA at -83 (score 5.4); TAATGACAATCGTTATCGAAA at -29 (score 5.4)
  RHA1_ro05618: hypothetical protein
  rpmE2 (RHA1_ro05619): LSU ribosomal protein L31p
  rpmF2 (RHA1_ro05620): LSU ribosomal protein L32p
Operon rpmB2-rpmG2-rpsN2-rpsR2
  Sites: TTTCGATAACGATTGTCATTA at -117 (score 5.4); TGTCGAAAATGATTGTCATCA at -63 (score 5.4)
  rpmB2 (RHA1_ro05617): LSU ribosomal protein L28p
  rpmG2 (RHA1_ro05616): LSU ribosomal protein L33p
  rpsN2 (RHA1_ro05615): SSU ribosomal protein S14p (S29e)
  rpsR2 (RHA1_ro05614): SSU ribosomal protein S18p
Operon SCO0472
  Site: CTTTGACAACCGTTTGCAATA at -47 (score 4.9)
  SCO0472 (RHA1_ro02549): WD40/YVTN repeat-like-containing domain
Operon znuB2-SCO00474-znuA2
  Site: TTACGACAATCATTATCGTTA at -31 (score 5.1)
  znuB2 (RHA1_ro02546): Zinc ABC transporter, inner membrane permease protein ZnuB
  SCO00474 (RHA1_ro02547): WD40/YVTN repeat-like-containing domain
  znuA2 (RHA1_ro02548): Zinc ABC transporter, periplasmic-binding protein ZnuA

Biological process: Zinc homeostasis
Effector: Zinc ion, (Zn2+)
Regulator family: FUR
Regulator locus tag: RHA1_ro01222
Regulog: Zur - Actinobacteria
